Pathway figure: Model for 1,2-propanediol degradation by S
Paper: Diverse Bacterial Microcompartment Organelles. Chiranjit Chowdhury, et al. Microbiol Mol Biol Rev. 2014 Sep;78(3):438-468. PMC4187681, F5

Caption: Model for 1,2-propanediol degradation by S. enterica. 1,2-PD degradation occurs within the Pdu MCP. The function of the MCP is to sequester propionaldehyde to prevent toxicity and carbon loss. The first step of 1,2-PD degradation is its conversion to propionaldehyde. The protein shell of the Pdu MCP acts as a diffusion barrier and helps to channel propionaldehyde to propionaldehyde dehydrogenase and 1-propanol dehydrogenase. It is thought that propionyl-phosphate leaves the MCP and feeds into the methyl citrate pathway, which provides additional energy and biosynthetic building blocks.
